A compound

## Properties
- Formula: C22H28N2O3
- Exact mass: 368.21
- Mol weight: 368.4693

## Classification
- Pesticides > Pesticides > Insect growth regulators > Moulting hormone agonists

The compound described above: Methoxyfenozide
KEGG compound C18525

## Cross-references
- CAS: 161050-58-4
- PubChem: 124489199
- ChEBI: 38449
